Curated chemical-gene interactions, Comparative Toxicogenomics Database
Organism: organism not stated

Interactions in context:
- the compound binds to and results in decreased activity of RIPK1 protein (PMID 23147571)

Effects on cell and tissue processes:
- the compound affects negative regulation of necrotic cell death (PMID 24100277)
- the compound results in decreased programmed necrotic cell death (PMID 23261677)

Compound: necrostatin-1 (MeSH C507699)
